hanpo-GEM: Exchange and demand reactions
Organism: Ogataea polymorpha
14 reactions.

Boundary reactions, extracellular, both ways: ammonium; H+; iron(2+); oxygen; phosphate; sulphate; H2O; methanol.

Boundary reactions, extracellular, leaves the system: carbon dioxide.

Boundary reactions, extracellular, closed by default: D-glucose; glycerol.

Boundary reactions, cytoplasm, leaves the system: biomass.

Boundary reactions, cytoplasm, closed by default: lipid backbone; lipid chain.